One subsystem of Torres2019 - Contextualized P. pastoris GSMM under glucose growth and various oxygenation levels (BioModels MODEL1910040001), a genome-scale metabolic model of Komagataella pastoris: 33 reactions.

1. ADP transport into nucleus
   ADP [cytosol] <=> ADP [nucleus]

2. ATP transport into nucleus
   ATP [cytosol] <=> ATP [nucleus]

3. DUDP nuclear transport
   dUDP [cytosol] <=> dUDP [nucleus]

4. MI13456Ptn nuclear transport
   1D-myo-Inositol 1,3,4,5,6-pentakisphosphate [cytosol] <=> 1D-myo-Inositol 1,3,4,5,6-pentakisphosphate [nucleus]

5. deamido-NAD nuclear transport
   Deamino-NAD+ [cytosol] <=> Deamino-NAD+ [nucleus]

6. acetyl-CoA transport, nuclear
   Acetyl-CoA [cytosol] <=> Acetyl-CoA [nucleus]

7. 2-oxoglutarate nuclear transport via proton symport
   H+ [cytosol] + 2-Oxoglutarate [cytosol] <=> H+ [nucleus] + 2-Oxoglutarate [nucleus]

8. carbamoyl phosphate nuclear transport via diffusion
   Carbamoyl phosphate [nucleus] => Carbamoyl phosphate [cytosol]

9. CDP nuclear transport
   CDP [cytosol] <=> CDP [nucleus]

10. coenzyme A transport, nuclear
   CoA [cytosol] <=> CoA [nucleus]

11. DADP nuclear transport
   dADP [cytosol] <=> dADP [nucleus]

12. dCDP nuclear transport
   dCDP [cytosol] <=> dCDP [nucleus]

13. dGDP nuclear transport
   dGDP [cytosol] <=> dGDP [nucleus]

14. dUMP nuclear transport
   dUMP [cytosol] <=> dUMP [nucleus]

15. GDP nuclear transport
   GDP [cytosol] <=> GDP [nucleus]

16. glutamine nuclear transport via proton symport
   H+ [cytosol] + L-Glutamine [cytosol] => H+ [nucleus] + L-Glutamine [nucleus]

17. glutamate nuclear transport via proton symport
   H+ [nucleus] + L-Glutamate [nucleus] => H+ [cytosol] + L-Glutamate [cytosol]

18. hydrogen peroxide nuclear transport
   H2O2 [cytosol] <=> H2O2 [nucleus]

19. inositol hexakisphosphate nuclear transport (diffusion)
   myo-Inositol hexakisphosphate [cytosol] <=> myo-Inositol hexakisphosphate [nucleus]

20. NAD transport, nuclear through pores
   NAD+ [nucleus] <=> NAD+ [cytosol]

21. ammonia nuclear transport
   Ammonium [cytosol] <=> Ammonium [nucleus]

22. phosphate nuclear transport via proton symport
   H+ [nucleus] + Phosphate [nucleus] => H+ [cytosol] + Phosphate [cytosol]

23. phosphatidyl-1D-myo-insoitol nuclear transport, yeast-specific
   phosphatidyl-1D-myo-inositol, yeast-specific [cytosol] => phosphatidyl-1D-myo-inositol, yeast-specific [nucleus]

24. UMP nuclear transport
   UMP [cytosol] <=> UMP [nucleus]

25. AMP transport via diffusion (cytosol to nucleus)
   AMP [nucleus] <=> AMP [cytosol]

26. 1D-myo-Inositol 1,4,5-phosphate transport into nucleus
   1D-myo-Inositol 1,4,5-trisphosphate [cytosol] <=> 1D-myo-Inositol 1,4,5-trisphosphate [nucleus]

27. 1-Phosphatidyl-1D-myo-inositol 4-phosphate nuclear transport
   1-Phosphatidyl-1D-myo-inositol 4-phosphate [nucleus] => 1-Phosphatidyl-1D-myo-inositol 4-phosphate [cytosol]

28. N-carbomoyl-L-aspartate transport, diffusion
   N-Carbamoyl-L-aspartate [nucleus] <=> N-Carbamoyl-L-aspartate [cytosol]

29. CO2 nuclear transport via diffusion
   CO2 [nucleus] <=> CO2 [cytosol]

30. H2O transport, nuclear
   H2O [nucleus] <=> H2O [cytosol]

31. bicarbonate nuclear transport via diffusion
   Bicarbonate [cytosol] <=> Bicarbonate [nucleus]

32. L-aspartate nuclear transport via diffusion
   L-Aspartate [cytosol] => L-Aspartate [nucleus]

33. aspartate nuclear transport via proton symport
   H+ [nucleus] + L-Aspartate [nucleus] => H+ [cytosol] + L-Aspartate [cytosol]

Subsystem: Transport, Nuclear